Organism: Callithrix jacchus (White-tufted-ear marmoset) (Simia Jacchus)

Member: Golgi-resident adenosine 3',5'-bisphosphate 3'-phosphatase, gene BPNT2, UniProt F6Y5S8, EC 3.1.3.7
  adenosine 3',5'-bisphosphate + H2O = AMP + phosphate [RHEA:10040]
  Cofactors: Mg(2+)
  Regulation: Strongly inhibited by lithium.
  Location: Golgi apparatus. Golgi apparatus, trans-Golgi network membrane; Single-pass type II membrane protein
  Function: Exhibits 3'-nucleotidase activity toward adenosine 3',5'-bisphosphate (PAP), namely hydrolyzes adenosine 3',5'-bisphosphate into adenosine 5'-monophosphate (AMP) and a phosphate. May play a role in the formation of skeletal elements derived through endochondral ossification, possibly by clearing adenosine 3',5'-bisphosphate produced by Golgi sulfotransferases during glycosaminoglycan sulfation. Has no activity toward 3'-phosphoadenosine 5'-phosphosulfate (PAPS) or inositol phosphate (IP) substrates including I(1)P, I(1,4)P2, I(1,3,4)P3, I(1,4,5)P3 and I(1,3,4,5)P4.
  Evidence for the pathway: by similarity

Pathway: Sulfur metabolism in Callithrix jacchus (White-tufted-ear marmoset) (Simia Jacchus).
